Pathway figure: Fibronectin-related signaling pathway graph stored in HBVPathDB
Paper: HBVPathDB: A database of HBV infection-related molecular interaction network. Yi Zhang, et al. World J Gastroenterol. 2005 Mar 21;11(11):1690-1692. PMC4305955, F1
Candidate Homo sapiens genes, from OCR of the figure and alias matching: SRC, CSK, RHO
